MNXR115729: 12alpha-hydroxy-3-oxocholan-24-oyl-CoA Delta4-oxidoreductase

Reaction: 12alpha-hydroxy-3-oxocholan-24-oyl-CoA (MNXM10099) + NAD(+) (MNXM8) = 12alpha-hydroxy-3-oxochol-4-en-24-oyl-CoA (MNXM10104) + NADH (MNXM10) + H(+) (MNXM1)
Mass and charge balanced.
EC numbers: 1.3.1.114 (3-dehydro-bile acid Delta(4,6)-reductase)

The same reaction in each source database:
- KEGG R12107 (12alpha-hydroxy-3-oxocholan-24-oyl-CoA Delta4-oxidoreductase): 12alpha-Hydroxy-3-oxocholan-24-oyl-CoA + NAD+ <=> 12alpha-Hydroxy-3-oxochol-4-en-24-oyl-CoA + NADH + H+
- MetaCyc BADEL4OXRED-RXN: 12alpha-hydroxy-3-oxocholan-24-oyl-CoA + NAD+ = 12alpha-hydroxy-3-oxochol-4-en-24-oyl-CoA + NADH + H+
- Rhea 56652: 12alpha-hydroxy-3-oxocholan-24-oyl-CoA + NAD(+) = 12alpha-hydroxy-3-oxochol-4-en-24-oyl-CoA + NADH + H(+)
- ModelSEED rxn19215 (BADEL4OXRED-RXN.c): NADH + H+ + 3-oxo-delta4-deoxycholyl-CoA = NAD + 3-oxo-deoxycholyl-CoA
